MNXR106726: D-fructose 2-phosphate phosphatase

Reaction: D-fructose (MNXM1363862) + phosphate (MNXM9) = beta-D-fructose 2-phosphate (MNXM3220) + H2O (WATER)
Mass and charge balanced.
Compounds:
- D-fructose (MNXM1363862; chebi:37721), C6H12O6, charge 0, SMILES OC[C@H]1OC(O)(CO)[C@@H](O)[C@@H]1O
- phosphate (MNXM9; chebi:43474), HO4P, charge -2, SMILES [H]OP(=O)([O-])[O-]
- beta-D-fructose 2-phosphate (MNXM3220; chebi:57267), C6H11O9P, charge -2, SMILES O=P([O-])([O-])O[C@]1(CO)O[C@H](CO)[C@@H](O)[C@@H]1O
- H2O (WATER; mnx:WATER), H2O, charge 0, SMILES [H]O[H]
EC numbers: 3.1.3.-

The same reaction in each source database:
- KEGG R00872 (D-fructose 2-phosphate phosphatase): beta-D-Fructose 2-phosphate + H2O <=> D-Fructose + Orthophosphate
- ModelSEED rxn00632 (D-Fructose 2-phosphate phosphatase; R00872): H2O + beta-D-Fructose 2-phosphate = Phosphate + D-Fructose
